L-homocysteine biosynthesis in Rattus norvegicus (Rat)

Class: Amino-acid biosynthesis

Sub-pathway: L-homocysteine from S-adenosyl-L-homocysteine
Step 1 of 1: Adenosylhomocysteinase, gene Ahcy, UniProt P10760, EC 3.13.2.1
  S-adenosyl-L-homocysteine + H2O => L-homocysteine + adenosine [RHEA:21708] PMID:11927587
  Cofactors: NAD(+)
  Location: Cytoplasm. Melanosome. Nucleus. Endoplasmic reticulum
  Function: Catalyzes the hydrolysis of S-adenosyl-L-homocysteine to form adenosine and homocysteine (PubMed:11927587). Binds copper ions (By similarity).
  Evidence for the pathway: curator inference (PMID:11927587)
